Pathway: IMP biosynthesis via de novo pathway
Organism: Burkholderia thailandensis (strain ATCC 700388 / DSM 13276 / CCUG 48851 / CIP 106301 / E264)

Class: Purine metabolism

Sub-pathway: 5-formamido-1-(5-phospho-D-ribosyl)imidazole-4-carboxamide from 5-amino-1-(5-phospho-D-ribosyl)imidazole-4-carboxamide (10-formyl THF route)
Step 1 of 1: Bifunctional purine biosynthesis protein PurH, gene purH (BTH_I1250), UniProt Q2SZ52, EC 2.1.2.3, 3.5.4.10
  (6R)-10-formyltetrahydrofolate + 5-amino-1-(5-phospho-beta-D-ribosyl)imidazole-4-carboxamide = 5-formamido-1-(5-phospho-D-ribosyl)imidazole-4-carboxamide + (6S)-5,6,7,8-tetrahydrofolate [RHEA:22192]
  IMP + H2O = 5-formamido-1-(5-phospho-D-ribosyl)imidazole-4-carboxamide [RHEA:18445]
  Evidence for the pathway: by sequence model

Sub-pathway: IMP from 5-formamido-1-(5-phospho-D-ribosyl)imidazole-4-carboxamide
Step 1 of 1: Bifunctional purine biosynthesis protein PurH, gene purH (BTH_I1250), UniProt Q2SZ52, EC 2.1.2.3, 3.5.4.10
  (6R)-10-formyltetrahydrofolate + 5-amino-1-(5-phospho-beta-D-ribosyl)imidazole-4-carboxamide = 5-formamido-1-(5-phospho-D-ribosyl)imidazole-4-carboxamide + (6S)-5,6,7,8-tetrahydrofolate [RHEA:22192]
  IMP + H2O = 5-formamido-1-(5-phospho-D-ribosyl)imidazole-4-carboxamide [RHEA:18445]
  Evidence for the pathway: by sequence model

Sub-pathway: N(2)-formyl-N(1)-(5-phospho-D-ribosyl)glycinamide from N(1)-(5-phospho-D-ribosyl)glycinamide (formate route)
Step 1 of 1: Formate-dependent phosphoribosylglycinamide formyltransferase, gene purT (BTH_I0979), UniProt Q2SZW6, EC 6.3.1.21
  N(1)-(5-phospho-beta-D-ribosyl)glycinamide + formate + ATP => N(2)-formyl-N(1)-(5-phospho-beta-D-ribosyl)glycinamide + ADP + phosphate + H(+) [RHEA:24829]
  Function: Involved in the de novo purine biosynthesis. Catalyzes the transfer of formate to 5-phospho-ribosyl-glycinamide (GAR), producing 5-phospho-ribosyl-N-formylglycinamide (FGAR). Formate is provided by PurU via hydrolysis of 10-formyl-tetrahydrofolate.
  Evidence for the pathway: by sequence model

Sub-pathway: 5-amino-1-(5-phospho-D-ribosyl)imidazole from N(2)-formyl-N(1)-(5-phospho-D-ribosyl)glycinamide
Step 2 of 2: Phosphoribosylformylglycinamidine cyclo-ligase, gene purM (BTH_I1317), UniProt Q2SYY5, EC 6.3.3.1
  2-formamido-N(1)-(5-O-phospho-beta-D-ribosyl)acetamidine + ATP = 5-amino-1-(5-phospho-beta-D-ribosyl)imidazole + ADP + phosphate + H(+) [RHEA:23032]
  Location: Cytoplasm
  Evidence for the pathway: by sequence model
